gamma-curcumene synthase
Rhea reaction RHEA:32031

Enzyme classification: EC 4.2.3.94, gamma-curcumene synthase
Equation: (2E,6E)-farnesyl diphosphate = gamma-curcumene + diphosphate
Left side:
- (2E,6E)-farnesyl diphosphate [2-trans,6-trans-farnesyl diphosphate(3−)]: CHEBI:175763; formula C15H25O7P2, charge -3; SMILES CC(C)=CCC/C(C)=C/CC/C(C)=C/COP(=O)([O-])OP(=O)([O-])[O-]
Right side:
- gamma-curcumene [γ-curcumene]: CHEBI:63696; formula C15H24, charge 0; SMILES CC(C)=CCC[C@@H](C)C1=CC=C(C)CC1
- diphosphate [diphosphate(3−)]: CHEBI:33019; formula HO7P2, charge -3; SMILES O=P([O-])([O-])OP(=O)([O-])O
Reaction SMILES (left to right): CC(C)=CCC/C(C)=C/CC/C(C)=C/COP(=O)([O-])OP(=O)([O-])[O-]>>CC(C)=CCC[C@@H](C)C1=CC=C(C)CC1.O=P([O-])([O-])OP(=O)([O-])O
Status: approved, chemically balanced.
Gene Ontology function: GO:0102064 gamma-curcumene synthase activity
Cross-references: MetaCyc RXN-10599; KEGG R09894

Enzymes curated in Swiss-Prot (3 proteins, 2 organisms):
- Pogostemon cablin (Patchouli) (Mentha cablin): Gamma-curcumene synthase (Q49SP7; experimental; PMID:16970904)
- Zea mays (Maize): TPS5A, Sesquithujene synthase A (Q6JD70; physiological direction left-to-right; experimental; PMID:15075399, PMID:25940560); TPS4, 7-epi-sesquithujene synthase (Q6JD73; physiological direction left-to-right; experimental; PMID:15075399, PMID:25940560)

Literature: PMID:21323642, PMID:3729420, PMID:16970904, PMID:1008837
